Reaction catalysed:
- [(2->1)-beta-D-fructosyl](n) + sucrose = [(2->1)-beta-D-fructosyl](n+1) + D-glucose
Rhea reactions: [(2->1)-beta-D-fructosyl](n) + sucrose = [(2->1)-beta-D-fructosyl](n+1) + D-glucose (RHEA:15745)
Cofactors recorded on its proteins: Ca(2+) (1)

Swiss-Prot proteins (2 in 2 organisms):
- Lactobacillus gasseri: inuGB (D3WYV9)
- Lactobacillus johnsonii (strain CNCM I-12250 / La1 / NCC 533): inuJ (Q74K42)

This is EC 2.4.1.9, inulosucrase.
Other names: sucrose 1-fructosyltransferase
Class: Transferases (EC 2.-.-.-) > Glycosyltransferases (EC 2.4.-.-) > Hexosyltransferases (EC 2.4.1.-)
Comments:
- Converts sucrose into inulin and D-glucose.
- Some other sugars can act as D-fructosyl acceptors.
